Curated chemical-gene interactions, Comparative Toxicogenomics Database
Organism: organism not stated

The compound results in decreased activity of protein:
- CYP2A13, CYP2A6 (PMID 22486895)

Interactions in context:
- the compound inhibits the reaction [CYP2A13 protein results in increased hydroxylation of coumarin] (PMID 22486895)
- the compound inhibits the reaction [CYP2A6 protein results in increased hydroxylation of coumarin] (PMID 22486895)

Compound: alpha-nicotyrine (MeSH C008615)
